One subsystem of Rienksma2014 - Genome-scale constraint-based metabolic model of M.tuberculosis (BioModels MODEL1411110000), a genome-scale metabolic model of Mycobacterium tuberculosis: 1 reaction and 1 gene.

1. R00009, EC 1.11.1.6
   2 Hydrogen peroxide -> 2 H2O + Oxygen  (cytoplasm)
   Genes: Rv1908c

Subsystem: Peroxide metabolism